(9Z,12Z)-octadecadienoate + reduced [NADPH--hemoprotein reductase] + O2 = 18-hydroxy-(9Z,12Z)-octadecadienoate + oxidized [NADPH--hemoprotein reductase] + H2O + H(+)
Rhea reaction RHEA:60580

Left side:
- (9Z,12Z)-octadecadienoate [linoleate]: CHEBI:30245; formula C18H31O2, charge -1; SMILES CCCCC/C=C\C/C=C\CCCCCCCC(=O)[O-]
- reduced [NADPH--hemoprotein reductase]: GENERIC:11964; reactive part FMNH2 (CHEBI:57618)
- O2 [dioxygen]: CHEBI:15379; formula O2, charge 0; SMILES O=O
Right side:
- 18-hydroxy-(9Z,12Z)-octadecadienoate [18-hydroxylinoleate]: CHEBI:132029; formula C18H31O3, charge -1; SMILES O=C([O-])CCCCCCC/C=C\C/C=C\CCCCCO
- oxidized [NADPH--hemoprotein reductase]: GENERIC:11965; reactive part FMN (CHEBI:58210)
- H2O [water]: CHEBI:15377; formula H2O, charge 0; SMILES O
- H(+) [hydron]: CHEBI:15378; formula H, charge 1; SMILES [H+]
Reaction SMILES (left to right): CCCCC/C=C\C/C=C\CCCCCCCC(=O)[O-].CC1=C(C)C=C2C(=C1)NC1=C(NC(=O)NC1=O)N2C[C@H](O)[C@H](O)[C@H](O)COP(=O)([O-])[O-].O=O>>O=C([O-])CCCCCCC/C=C\C/C=C\CCCCCO.CC1=C(C)C=C2C(=C1)/N=C1/C(=O)[N-]C(=O)N=C1N2C[C@H](O)[C@H](O)[C@H](O)COP(=O)([O-])[O-].[H]O[H].[H+]
Status: approved, chemically balanced.

Enzymes curated in Swiss-Prot (4 proteins, 3 organisms):
- Rattus norvegicus (Rat): Cyp4a10, Cytochrome P450 4A10 (P08516; physiological direction left-to-right; experimental; PMID:10362749)
- Starmerella bombicola (Yeast) (Candida bombicola): cyp52M1, Cytochrome P450 52-M1 (B8QHP1; experimental; PMID:24242247); cyp52N1, Cytochrome P450 52-N1 (B8QHP5; experimental; PMID:24242247)
- Mus musculus (Mouse): Cyp4a10, Cytochrome P450 4A10 (O88833; physiological direction left-to-right; by similarity)

Literature: PMID:24242247, PMID:10553002
